5-phenylpent-4-enyl-1-ol
Ovis aries, Comparative Toxicogenomics Database, MeSH C047532

Interactions in context:
- Acetaminophen inhibits the reaction [[PTGS1 protein results in increased metabolism of 5-phenylpent-4-enyl-1-hydroperoxide] which results in increased chemical synthesis of 5-phenylpent-4-enyl-1-ol] (PMID 12538810)
- [PTGS1 protein results in increased metabolism of 5-phenylpent-4-enyl-1-hydroperoxide] which results in increased chemical synthesis of 5-phenylpent-4-enyl-1-ol (PMID 12538810)
